L-histidine degradation into L-glutamate in Thermoanaerobacter pseudethanolicus (strain ATCC 33223 / 39E) (Clostridium thermohydrosulfuricum)

Class: Amino-acid degradation

Sub-pathway: N-formimidoyl-L-glutamate from L-histidine
Step 2 of 3: Urocanate hydratase, gene hutU (Teth39_1837), UniProt B0KCB9, EC 4.2.1.49
  4-imidazolone-5-propanoate = trans-urocanate + H2O [RHEA:13101]
  Cofactors: NAD(+)
  Location: Cytoplasm
  Function: Catalyzes the conversion of urocanate to 4-imidazolone-5-propionate.
  Evidence for the pathway: by sequence model
Step 3 of 3: Imidazolonepropionase, gene hutI (Teth39_1835), UniProt B0KCB7, EC 3.5.2.7
  4-imidazolone-5-propanoate + H2O = N-formimidoyl-L-glutamate [RHEA:23660]
  Cofactors: Zn(2+), Fe(3+)
  Location: Cytoplasm
  Function: Catalyzes the hydrolytic cleavage of the carbon-nitrogen bond in imidazolone-5-propanoate to yield N-formimidoyl-L-glutamate. It is the third step in the universal histidine degradation pathway.
  Evidence for the pathway: by sequence model
